RHEA:59756: arginine N(omega)-methyltransferase

Enzyme classification: EC 2.1.1.381, arginine N(omega)-methyltransferase
Equation: L-arginine + S-adenosyl-L-methionine = N(omega)-methyl-L-arginine + S-adenosyl-L-homocysteine + H(+)
Participants:
- L-arginine [L-argininium(1+)]: CHEBI:32682; formula C6H15N4O2, charge 1; SMILES NC(=[NH2+])NCCC[C@H]([NH3+])C(=O)[O-]
- S-adenosyl-L-methionine [S-adenosyl-L-methionine zwitterion]: CHEBI:59789; formula C15H23N6O5S, charge 1; SMILES C[S+](CC[C@H]([NH3+])C(=O)[O-])C[C@H]1O[C@@H](n2cnc3c(N)ncnc32)[C@H](O)[C@@H]1O
- N(omega)-methyl-L-arginine [(2S)-2-ammonio-5-{[iminio(methylamino)methyl]amino}pentanoate]: CHEBI:114953; formula C7H17N4O2, charge 1; SMILES CNC(=[NH2+])NCCC[C@H]([NH3+])C(=O)[O-]
- S-adenosyl-L-homocysteine [S-adenosyl-L-homocysteine zwitterion]: CHEBI:57856; formula C14H20N6O5S, charge 0; SMILES Nc1ncnc2c1ncn2[C@@H]1O[C@H](CSCC[C@H]([NH3+])C(=O)[O-])[C@@H](O)[C@H]1O
- H(+) [hydron]: CHEBI:15378; formula H, charge 1; SMILES [H+]
Reaction SMILES (left to right): NC(=[NH2+])NCCC[C@H]([NH3+])C(=O)[O-].C[S+](CC[C@H]([NH3+])C(=O)[O-])C[C@H]1O[C@@H](N2C=NC3=C2N=CN=C3N)[C@H](O)[C@@H]1O>>CNC(=[NH2+])NCCC[C@H]([NH3+])C(=O)[O-].NC1=NC=NC2=C1N=CN2[C@@H]1O[C@H](CSCC[C@H]([NH3+])C(=O)[O-])[C@@H](O)[C@H]1O.[H+]
Status: approved, chemically balanced.
Cross-references: MetaCyc RXN-22539; KEGG R12929

Enzymes curated in Swiss-Prot (1 proteins, 1 organisms):
- Streptomyces achromogenes subsp. streptozoticus: sznE, Arginine N(omega)-methyltransferase (A0A411EW25; physiological direction left-to-right; experimental; PMID:30728519, PMID:30763082)

Literature: PMID:30728519, PMID:30763082
